BOL2 (SGD:S000003188)
Organism: Saccharomyces cerevisiae S288C
Type: Gene Ontology causal activity model

Annotated activities:
- BOL2 has iron-sulfur cluster binding [PMID 31493153]
- BOL2 acts in negative regulation of transcription by RNA polymerase II (part of cellular response to iron ion) [PMID 18281282]
Other statements:
- BOL2 (located in cytoplasm) [PMID 14562095]
- BOL2 (located in cytosol) [PMID 18281282]
- BOL2 (located in nucleus) [PMID 14562095]